# Gitonin
KEGG compound C08900

Properties:
  Formula: C50H82O23
  Exact mass: 1050.5247
  Mol weight: 1051.17

Classification:
  Phytochemical compounds > Terpenoids > Steroids > Spirostan

Cross-references:
  CAS: 39937-47-8
  PubChem: 11093
  KNApSAcK: C00003578
  NIKKAJI: J674.592J
